TDO2 (tryptophan 2,3-dioxygenase)
Signalling relations curated in SPIKE. Organism: Homo sapiens.

Interacts with: KLHL8 (IP) [PMID 16713569]; ASMTL (IP) [PMID 16189514]